Kinetic measurements of one enzymatic reaction
Sus scrofa: carboxylesterase (EC 3.1.1.1), Q29550. Source: Nucleoside ester prodrug substrate specificity of liver carboxylesterase (PMID 16223870).
  forward direction; tissue liver; pH 7.4, 37 °C; concentration(unknown compound) 0.044 mg/ml, Vmax 4.5e-06 ± 8.333e-07 mol s^-1 g^-1, Km(3'-D-Valyl-floxuridine) 0.01123 ± 0.00299 M, kcat/Km(3'-D-Valyl-floxuridine) 8.333 M^-1 s^-1, kcat 0.09333 ± 0.015 s^-1, concentration(3'-D-Valyl-floxuridine) 7.8e-05 to 0.005 M

Reaction: H2O + 3'-D-Valyl-floxuridine <-> D-Valine + 5-Fluorodeoxyuridine (SABIO-RK)